A KEGG ortholog group

Pathways
Exopolysaccharide biosynthesis (map00543)

This ortholog is stewartan biosynthesis glycosyltransferase CpsG.
KEGG ortholog K25957
Symbol: cpsG
